Source: MiMeDB, the Microbial Metabolites Database

## Reactions (main precursor => main product)
Acetyl-CoA => N-Acetyl-D-Glucosamine 6-Phosphate; enzyme: N-Acetylglucosamine-6-Phosphate Synthase; type: aminosugar metabolism; source VMH

Subsystem: 639412